Possible Homo sapiens genes, matched automatically to the figure's text: ADM2, CD4, CD8A, CD8B, NELFCD, IL21, IL2, IL5, IL4, IL17A

Caption: Antigen processing and presentation in a dendritic cell (DC) that lead to activation of CD4+ T-cells (left) and CD8+ T-cells (right). (1) Antigen-loaded particles are internalized by DC through cell uptake pathways such as phagocytosis or endocytosis. To activate CD4+ T cells, (2a) particulate antigens are processed to peptide fragments by proteases in endosomes, (3a) subsequently loaded onto MHC II molecules, (4a) and the formed MHC II–peptide complex is then trafficked to the cell surface where it presents the antigen to CD4+ T cells bearing cognate T cell receptors (TCRs). To activate CD8+ T cells (following the cytosolic pathway as depicted), (2b) the antigens are translocated to cytosol and (3b) subsequently processed by proteasome. (4b) The resulting peptide fragments are transported to endoplasmic reticulum (ER), (5b) then loaded onto MHC I molecules in ER, followed by (6b) trafficking of the formed MHC I–peptide complex to cell surface where they can interact with CD8+ T cells bearing cognate TCRs. Activated CD4+ T cells can differentiate into T helper type 1 (Th1), Th2, Th17 and T follicular helper (Tfh) cells producing various cytokines for signaling B cell activation, whereas activated CD8+ T cells can kill infected/mutated cells.
Paper: Polymeric nanoparticle vaccines to combat emerging and pandemic threats. David Wibowo, et al. Biomaterials. 2021 Jan;268:120597-120597. PMC7834201, F2
Pathway figure: Antigen processing and presentation in a dendritic cell (DC) that lead to activation of CD4+ T-cells (left) and CD8+ T-cells (right)
